Caption: Core pathway and referral set out within the NHS Implementation Specification. CA-125 = cancer antigen-125. CRP = C-reactive protein. CT = computed tomography. eGFR = estimated glomerular filtration rate. ESR = erythrocyte sedimentation rate. HbA1c = haemoglobin A1c. FIT = faecal immunochemical test. MRI = magnetic resonance imaging. PET = positron emission tomography. PSA = prostate specific antigen.
Paper: Rapid Diagnostic Centres and early cancer diagnosis. Simon Erridge, et al. Br J Gen Pract. 2021 Nov;71(712):487-488. PMC8544161, F1
Pathway figure: Rapid Diagnostic Centres and early cancer diagnosis
